EC 2.7.7.7: DNA-directed DNA polymerase (BRENDA) (part 12 of 26)
Reaction: a 2'-deoxyribonucleoside 5'-triphosphate + DNAn = diphosphate + DNAn+1
KM in Escherichia coli: 0.0014 mM for deoxynucleoside triphosphate (wild type enzyme, in 50 mM Tris-HCl (pH 7.8), 1 mM dithiothreitol, at 25°C) [Kukreti 2008]; 0.0015 mM for deoxynucleoside triphosphate (mutant enzyme R821A, in 50 mM Tris-HCl (pH 7.8), 1 mM dithiothreitol, at 25°C) [Kukreti 2008]; 0.002 mM for deoxynucleoside triphosphate (mutant enzyme Y824A, in 50 mM Tris-HCl (pH 7.8), 1 mM dithiothreitol, at 25°C) [Kukreti 2008]; 0.0026 mM for deoxynucleoside triphosphate (mutant enzyme R823A, in 50 mM Tris-HCl (pH 7.8), 1 mM dithiothreitol, at 25°C) [Kukreti 2008]; 0.0034 mM for deoxynucleoside triphosphate (mutant enzyme R822A/Y824A in 50 mM Tris-HCl (pH 7.8), 1 mM dithiothreitol, at 25°C) [Kukreti 2008]; 0.0037 mM for deoxynucleoside triphosphate (mutant enzyme R822A, in 50 mM Tris-HCl (pH 7.8), 1 mM dithiothreitol, at 25°C) [Kukreti 2008]; 0.00022 mM for dGTP (pH 8.0, 25°C) [Walsh 2017]; 0.00027 mM for dCTP (pH 8.0, 25°C) [Walsh 2017]; 0.00028 mM for dATP (pH 8.0, 25°C) [Walsh 2017]; 0.00035 mM for dTTP (pH 8.0, 25°C) [Walsh 2017]; 0.003 mM for Cy3-dCTP (pH 8.0, 25°C) [Walsh 2017]; 0.00623 mM for Cy3-dATP (pH 8.0, 25°C) [Walsh 2017]; 0.00893 mM for Cy3-dUTP (pH 8.0, 25°C) [Walsh 2017]; 0.0112 mM for Cy3-dGTP (pH 8.0, 25°C) [Walsh 2017]
kcat in Escherichia coli: 4.17 s-1 for Nucleotide (pol II) [Kornberg 1974a]; 16.7 s-1 for Nucleotide (pol I) [Kornberg 1974a]; 250 s-1 for Nucleotide (pol III) [Kornberg 1974a]; 1.16 s-1 for Cy3-dATP (pH 8.0, 25°C) [Walsh 2017]; 1.57 s-1 for Cy3-dUTP (pH 8.0, 25°C) [Walsh 2017]; 1.64 s-1 for Cy3-dGTP (pH 8.0, 25°C) [Walsh 2017]; 1.69 s-1 for dATP (pH 8.0, 25°C) [Walsh 2017]; 1.75 s-1 for dCTP (pH 8.0, 25°C) [Walsh 2017]; 1.75 s-1 for Cy3-dCTP (pH 8.0, 25°C) [Walsh 2017]; 6.48 s-1 for dGTP (pH 8.0, 25°C) [Walsh 2017]; 6.57 s-1 for dTTP (pH 8.0, 25°C) [Walsh 2017]
kcat/KM in Escherichia coli: 146 mM-1 s-1 for Cy3-dGTP (pH 8.0, 25°C) [Walsh 2017]; 176 mM-1 s-1 for Cy3-dUTP (pH 8.0, 25°C) [Walsh 2017]; 186 mM-1 s-1 for Cy3-dATP (pH 8.0, 25°C) [Walsh 2017]; 583 mM-1 s-1 for Cy3-dCTP (pH 8.0, 25°C) [Walsh 2017]; 6004 mM-1 s-1 for dATP (pH 8.0, 25°C) [Walsh 2017]; 6480 mM-1 s-1 for dCTP (pH 8.0, 25°C) [Walsh 2017]; 18800 mM-1 s-1 for dTTP (pH 8.0, 25°C) [Walsh 2017]; 29500 mM-1 s-1 for dGTP (pH 8.0, 25°C) [Walsh 2017]
Specific activity in Escherichia coli: 0.066 µmol/min/mg (polymerase II) [Moses 1974]; 2.4 µmol/min/mg (polymerase III) [Kornberg 1974b]
Function in Escherichia coli: the DNA polymerase V is comprised by the UmuD'2C protein complex. Pol V activity depends on the beta-clamp and gamma-clamp loaders UmuC and UmuD'2, overview [Karata 2012]; physiological function (most damage-induced mutagenesis in Escherichia coli is dependent on pol V Pol V has intrinsically weak DNA polymerase activity, but its catalytic activity can be stimulated in vitro in the presence the beta-processivity clamp, RecA protein bound to ssDNA, and single-stranded-binding (SSB) protein. Processivity of pol V in the presence of accessory factors, overview) [Karata 2012]; physiological function (DNA polymerase III, an enzyme complex consisting of ten subunits, is responsible for genome duplication) [Lin 2011]
Variants in Escherichia coli: N678A (no change in polymerase activity, increased mismatch-directed exonuclease activity) [Tuske 2000]; P680G (reduced kcat, no change in relative DNA binding affinity or Km, nearly complete loss in the processive mode of DNA synthesis) [Tuske 2000]; P680Q (reduced kcat, no change in relative DNA binding affinity or Km, nearly complete loss in the processive mode of DNA synthesis) [Tuske 2000]; Q667A (polymerase defective, no change in exonuclease activity) [Tuske 2000]; F12A (mutant enzyme shows disproportionately reduced activity on the damaged template) [Jarosz 2006]; F13V (mutant enzyme is almost unable to carry out translesion synthesis over N2-furfuryl-dG, although its activity on undamaged DNA is unaffected. The F13V mutation has a modest effect on the ability of DinB to discriminate against ribonucleotides, increasing the frequency of their misincorporation from less than 0.00001 to 0.001) [Jarosz 2006]; F771A (the mutation shows 30% decreased polymerase activity compared to the wild type enzyme) [Kukreti 2008]; L823A (the mutation shows 3% decreased polymerase activity compared to the wild type enzyme) [Kukreti 2008]; R821A (the mutation shows 19% increased polymerase activity compared to the wild type enzyme) [Kukreti 2008]; R822A (the mutation shows 5% increased polymerase activity compared to the wild type enzyme) [Kukreti 2008]; R822A/Y824A (the mutation shows 36% increased polymerase activity compared to the wild type enzyme) [Kukreti 2008]; Y824A (the mutation shows 25% increased polymerase activity compared to the wild type enzyme) [Kukreti 2008]; insertions in the DNA polymerase III epsilon subunit gene (dnaQ) cause a specific defect in SOS induction by nalidixic acid but not by mitomycin C [Pohlhaus 2008]; generations of deletion umuDC operon mutants, pol V Mut shows altered requirements of accessory factors compared to the wild-type enzyme, overview [Karata 2012]
Subunits in Escherichia coli: monomer (1 * 109000, pol I) [Lehman 1981a]; x * 140000 (alpha) + x * 25000 (epsilon) + x * 10000 (theta), pol III, can repair short gaps created by nuclease in duplex DNA, for efficient replication of the long, single-stranded templates pol III requires auxiliary subunits beta MW 37000, gamma MW 52000, and delta MW 32000 [McHenry 1981]; x * 140000 (alpha) + x * 37000 (beta) + x * 52000 (gamma) + x * 32000 (delta) + x * 25000 (epsilon) + x * 10000 (theta) + x * 78000 (tau) [Hübscher 1984]; multipolypeptide complex in prokaryotes and eukaryotes, three structural levels can be distinguished: 1. core polymerase (responsible for basic polymerization step), 2. DNA polymerase holoenzyme (composed of the core polymerase, which is responsible for the basic polymerization step and associated accessory proteins, a complex which is fully active on naturally occuring DNA templates), 3. holoenzyme embedded in a higher order structure, such as an asymmetric dimer or other complex which acts in concert with other known replication enzymes [Hübscher 1984]
Molecular weight in Escherichia coli: 109000 Da (pol I) [Kornberg 1974a, Lehman 1981a, Setlow 1974]; 160000 Da (pol III) [Kornberg 1974a]; 10000 x * 140000 (alpha) + x * 25000 (epsilon) + x * 10000 (theta), pol III, can repair short gaps created by nuclease in duplex DNA, for efficient replication of the long, single-stranded templates pol III requires auxiliary subunits beta MW 37000, gamma MW 52000, and delta MW 32000 [McHenry 1981]; 25000 x * 140000 (alpha) + x * 25000 (epsilon) + x * 10000 (theta), pol III, can repair short gaps created by nuclease in duplex DNA, for efficient replication of the long, single-stranded templates pol III requires auxiliary subunits beta MW 37000, gamma MW 52000, and delta MW 32000 [McHenry 1981]; 140000 x * 140000 (alpha) + x * 25000 (epsilon) + x * 10000 (theta), pol III, can repair short gaps created by nuclease in duplex DNA, for efficient replication of the long, single-stranded templates pol III requires auxiliary subunits beta MW 37000, gamma MW 52000, and delta MW 32000 [McHenry 1981]; 130000 Da (gel filtration) [Moses 1974]; 10000 Da (x * 140000 (alpha) + x * 37000 (beta) + x * 52000 (gamma) + x * 32000 (delta) + x * 25000 (epsilon) + x * 10000 (theta) + x * 78000 (tau)) [Hübscher 1984]; 25000 Da (x * 140000 (alpha) + x * 37000 (beta) + x * 52000 (gamma) + x * 32000 (delta) + x * 25000 (epsilon) + x * 10000 (theta) + x * 78000 (tau)) [Hübscher 1984]; 32000 Da (x * 140000 (alpha) + x * 37000 (beta) + x * 52000 (gamma) + x * 32000 (delta) + x * 25000 (epsilon) + x * 10000 (theta) + x * 78000 (tau)) [Hübscher 1984]; 37000 Da (x * 140000 (alpha) + x * 37000 (beta) + x * 52000 (gamma) + x * 32000 (delta) + x * 25000 (epsilon) + x * 10000 (theta) + x * 78000 (tau)) [Hübscher 1984]; 52000 Da (x * 140000 (alpha) + x * 37000 (beta) + x * 52000 (gamma) + x * 32000 (delta) + x * 25000 (epsilon) + x * 10000 (theta) + x * 78000 (tau)) [Hübscher 1984]; 78000 Da (x * 140000 (alpha) + x * 37000 (beta) + x * 52000 (gamma) + x * 32000 (delta) + x * 25000 (epsilon) + x * 10000 (theta) + x * 78000 (tau)) [Hübscher 1984]; 140000 Da (x * 140000 (alpha) + x * 37000 (beta) + x * 52000 (gamma) + x * 32000 (delta) + x * 25000 (epsilon) + x * 10000 (theta) + x * 78000 (tau)) [Hübscher 1984]
pH optimum in Escherichia coli: 7 [Kornberg 1974b]; 7.5 (assay at) [Karata 2012]
Temperature optimum in Escherichia coli: 37 °C (assay at) [Karata 2012]
Thermal stability in Escherichia coli: 37 °C (pol I and II stable, pol III not) [Kornberg 1974a]; 37 °C (30 min, 30% inactivation) [Lehman 1958]; 45 °C (30 min, 75% inactivation) [Lehman 1958]; 60 °C (10 min, inactivation) [Lehman 1958]; 80 °C (3 min, inactivation) [Lehman 1958]
Storage in Escherichia coli: 0°C, 3 months, 50% loss of activity [Kornberg 1974b]; -12°C, stable for several weeks without loss of activity [Lehman 1958]
Crystal structure in Escherichia coli: crystal structure of the Klenow fragment of DNA polymerase I complexed with deoxynucleoside triphosphate and diphosphate, combined equilibrium dialysis and vapor diffusion method [Beese 1993]; crystal structure of the catalytic alpha subunit of DNA polymerase III is determined at 2.3 A resolution [Lamers 2006]
Cloning in Escherichia coli: Klenow fragment [Beese 1993]; expressed in Escherichia coli strain M15 [Cramer 2008]; mutants are expressed in Escherichia coli [Kukreti 2008]; pol V is encoded in the umuDC operon, expression of His-tagged pol V in Escherichia coli B strain RW644, and expression as His-tagged gamma complex in Escherichia coli strain DV38(lambdaDE3), methd development for co-expression of the UmuD'2C protein complex, modules separately or combined with expression of chaperones DnaK-DnaJ-GrpE (DnaKJE), or DnaKJE with GroESL, overview. His-tagged pol V is highly active in vivo [Karata 2012]; expression of subunits including alpha, epsilon, theta, gamma, delta', delta, and beta separately or coexpression of the subunits of the pol III core and the clamp loader, as His-tagged proteins in Escherichia coli strain BL21(DE3) [Lin 2011]
Purification in Escherichia coli: polymerase I [Setlow 1974]; polymerase II [Moses 1974]; polymerase III [Kornberg 1974b]; partial [Lehman 1958]; Ni-NTA column chromatography [Cramer 2008]; recombinnat His-tagged pol V from Escherichia coli B strain RW644 by nickel affinity chromatography, gel filtration, and hydroxyapatite chromatography, and of His-tagged gamma complex from Escherichia coli strain DV38(lambdaDE3) by nickel affinity chromatography, gel filtration, and anion exxchange chromatography [Karata 2012]; recombinant His-tagged proteins from Escherichia coli strain BL21(DE3) by nickel affinity chromatography, the recombinant subunits including alpha, epsilon, theta, gamma, delta', delta, and beta are purified separately, followed by in vitro reconstitution of the pol III core and clamp loader, or purified by copurification of the subunits of the pol III core and the clamp loader. Pol III core, clamp loader and sliding clamp can be reconstituted effectively to perform DNA polymerization [Lin 2011]
Names used in Escherichia coli: DNA polymerase V [Fujii 2004, Sutton 2005, Jiang 2009, Karata 2012]; DNA polymerase I [Doughty 2004, Naganuma 2008, Cramer 2008, Takahashi 2008, Kukreti 2008, Furukawa 2007, Di Pasquale 2008]; DNA polymerase I (Klenow fragment) [Bakhtina 2007]; Klenow fragment (of DNA polymerase I) [Bakhtina 2007]; pol III [Lamers 2006, Pohlhaus 2008, Lin 2011, Bogutzki 2019]; polymerase III [Lamers 2006]; DinB DNA polymerase [Jarosz 2006]; DNA polymerase IV [Jarosz 2006]; Pol I [Naganuma 2008, Takahashi 2008, Kukreti 2008, Furukawa 2007, Di Pasquale 2008]; KF- [Cramer 2008]; Klenow fragment [Cramer 2008, Nishida 2008a, Takahashi 2008]; DNA polymerase [Nishida 2008a, Berdis 2009]; Pol I (isozyme) [Nishida 2008a]; Klenow fragment (the Klenow fragment of Escherichia coli DNA polymerase I houses catalytic centers for both polymerase and 3'-5' exonuclease activities) [Kukreti 2008]; Pol [Berdis 2009]; KF(exo-) (3'->5'-exonuclease-deficient Klenow fragment of DNA polymerase I) [Di Pasquale 2008]; DNA polymerase III epsilon subunit (3'-to-5' proofreading exonuclease of the holoenzyme) [Pohlhaus 2008]; Pol V [Jiang 2009, Karata 2012]; UmuD'2C (free DNA polymerase V) [Jiang 2009]; UmuD'2C-RecA-ATP (active form of DNA polymerase V) [Jiang 2009]; DNA polymerase III [Lin 2011, Bogutzki 2019]; DNA polymmerase I [Walsh 2017]
Organism in Escherichia coli: pol III [McHenry 1981]

Protein in Saccharomyces cerevisiae: pol II [Wang 1991]; studied in [Lehman 1989, Bambara 1991, Sen 1994, Wintersberger E. 1977, Scovassi 1980, Pavlov 2001, Zhu 1997, Bebenek 2005, Tsubota 2006, Johnson 2006, Pursell 2007, Dhillon 2009, Sabouri 2009, Netz 2012, Ripley 2020]; DNA polymerase delta overproduced in Escherichia coli [Brown 1993]; POL31 (P46957) [Jain 2009]; POL1 (P13382) (gene MIP1 encoding DNA pol gamma, and gene POL1 encoding DNA polymerase alpha catalytic subunit A) [Lasserre 2013]; A6ZZ16 [Xue 2016]
Natural substrates and products in Saccharomyces cerevisiae: deoxynucleoside triphosphate + DNAn -> diphosphate + DNAn+1 [Wang 1991, Lehman 1989, Bambara 1991, Brown 1993, Sen 1994, Wintersberger E. 1977, Scovassi 1980, Pavlov 2001, Zhu 1997, Jain 2009, Lasserre 2013]; deoxynucleoside triphosphate + DNAn -> diphosphate + DNAn+1 (role in non-homologous end joining of double strand breaks, perhaps including those with damaged ends, possible role for pol IV in base excision repair) [Bebenek 2005]; deoxynucleoside triphosphate + DNAn -> diphosphate + DNAn+1 (double-stranded DNA property of DNA polymerase epsilon is required for epigenetic silencing at telomeres) [Tsubota 2006]; a 2'-deoxyribonucleoside 5'-triphosphate + DNAn -> diphosphate + DNAn+1 (the catalytic core of yeast DNA polymerase eta prefers to incorporate dCTP opposite 7,8-dihydro-8-oxo-2'-deoxyguanosine (damage produced by reactive oxygen species in DNA). dCTP incorporation is slower than the dissociation of the polymerase from DNA. 57% of the extension products beyond the 7,8-dihydro-8-oxo-2'-deoxyguanosine are the products corresponding to the correct incorporation (C) and 43% corresponding to dATP misincorporation) [Xue 2016]
Substrates and products in Saccharomyces cerevisiae: deoxynucleoside triphosphate + DNAn -> diphosphate + DNAn+1 (exonuclease 3'--5' activity) [Brown 1993, Sen 1994]; deoxynucleoside triphosphate + DNAn -> diphosphate + DNAn+1 (template specificity) [Sen 1994]; deoxynucleoside triphosphate + DNAn -> diphosphate + DNAn+1 (exonuclease 3'--5' activity, identical to RTHI nuclease) [Zhu 1997]; dATP + DNAn -> ? [Bebenek 2005]; dCTP + DNAn -> ? [Bebenek 2005]; deoxynucleoside triphosphate + DNAn -> diphosphate + DNAn+1 (the enzyme has intrinsic 5'-2-deoxyribose-5-phosphate lyase activity. Pol IV has low processivity and can fill short gaps in DNA. The gap-filling activity of pol IV is not enhanced by a 5'-phosphate on the downstream primer but is stimulated by a 5'-terminal synthetic abasic site. Pol IV incorporates rNTPs into DNA with high efficiency relative to dNTPs. Pol IV is highly inaccurate, with an unusual error specificity indicating the ability to extend primer termini with limited homology) [Bebenek 2005]; rATP + DNAn -> ? [Bebenek 2005]; rCTP + DNAn -> ? [Bebenek 2005]; deoxynucleoside triphosphate + DNAn -> diphosphate + DNAn+1 [Dhillon 2009, Sabouri 2009]
Metals and ions in Saccharomyces cerevisiae: Mg2+ [Wang 1991]; Zn2+ (increases enzymatic activity, no absolute dependence on zinc) [Brown 1993]; Mg2+ (enzyme prefers Mn2+ over Mg2+ for RTHI activity) [Zhu 1997]; Mg2+ (enzyme prefers Mn2+ over Mg2+ for RTHI nuclease activity) [Zhu 1997]; Mn2+ (enzyme prefers Mn2+ over Mg2+ for RTHI nuclease activity) [Zhu 1997]; Mg2+ (required) [Lasserre 2013]; Fe2+ (required, in [4Fe-4S] clusters, that are bound to the CysB motif in all yeast B family DNA polymerases, assembly of the essential Fe-S cluster is strictly dependent on the function of mitochondrial Nfs1 and cytosolic Nbp35. The C-terminal domain of the catalytic subunit binds the Fe-S cluster in the CysB motif requiring all Cys residues of motif Cysb) [Netz 2012]; Zn2+ (required, Zn2+ is bound to the CysA motif in yeast B family DNA polymerases) [Netz 2012]
Activators (+) in Saccharomyces cerevisiae: Polymerase alpha accessory factors (overview) [Lehman 1989]; the gap-filling activity of pol IV is not enhanced by a 5'-phosphate on the downstream primer but is stimulated by a 5'-terminal synthetic abasic site [Bebenek 2005]
Inhibitors (-) in Saccharomyces cerevisiae: aphidicolin [Wang 1991, Lehman 1989, Bambara 1991]; N-ethylmaleimide [Wang 1991, Lehman 1989, Wintersberger E. 1977]; N2-(p-n-butylphenyl)-2'-deoxyguanosine 5'-triphosphate [Bambara 1991]; aphidicolin (50% inhibition at 0.0006 mM) [Brown 1993]; N2-(p-n-butylphenyl)-2'-deoxyguanosine 5'-triphosphate (50% inhibition at 0.08 mg/ml) [Brown 1993]; Dideoxythymidine triphosphate [Sen 1994]; Ethidium bromide [Sen 1994]; Mn2+ [Sen 1994]; 4-chloromercuribenzoic acid [Wintersberger E. 1977]
KM in Saccharomyces cerevisiae: 0.0077 mM for dATP [Bebenek 2005]; 0.024 mM for dCTP [Bebenek 2005]; 0.139 mM for rCTP [Bebenek 2005]; 0.189 mM for rATP [Bebenek 2005]
kcat in Saccharomyces cerevisiae: 0.072 s-1 for rATP [Bebenek 2005]; 0.09 s-1 for rCTP [Bebenek 2005]; 0.14 s-1 for dATP [Bebenek 2005]; 0.16 s-1 for dCTP [Bebenek 2005]
Specific activity in Saccharomyces cerevisiae: 1.22 µmol/min/mg (purified DNA pol NI, pH 7.5, 37°C) [Lasserre 2013]
Function in Saccharomyces cerevisiae: physiological function (DNA polymerase epsilon and the histone H3 acetylase, Rtt109, are required for the formation/maintenance of this histone-depleted region and for the recruitment of the transcription factors to the tRNA) [Dhillon 2009]; physiological function (DNA polymerase epsilon with 3'-5' proofreading exonuclease activity bypasses only the model abasic site during processive synthesis and cannot reinitiate DNA synthesis) [Sabouri 2009]; evolution (the catalytic subunits Pol1, Pol2 and Pol3 or isozymes pol alpha, pol epsilon, and pol delta are phylogenetically related, and belong to the class B DNA polymerases. The B subunits are all essential and share a phosphodiesterase-like and oligosaccharide binding domain. Eukaryotes contain a fourth class B DNA polymerase, Pol zeta, which is the major enzyme responsible for mutagenesis in response to DNA damage) [Netz 2012]; malfunction (weakened Fe-S cluster binding efficiency of CysA mutant proteins, caused by a lack of polymerase complex stabilization by Pol31, even though this subunit interacts primarily with the CysB region, overexpression of Pol31 results in a 4 to 8fold higher 55Fe binding to both wild-type and CysA mutant Pol3-CTDs. Depletion of the cysteine desulfurase Nfs1 by growth on glucose of the galactose-regulatable strain Gal-NFS1 almost completely abolishes Fe binding to the polymerases, and depletion of the CIA machinery components Nbp35 and Nar1 in regulatable yeast strains abrogates Fe-S cluster formation on the polymerases) [Netz 2012]; physiological importance of the two different metal cofactors, the [4Fe-4S] cluster in CysB and Zn2+ in CysA, in the stabilization of DNA polymerase interactions with different accessory proteins essential for processive DNA synthesis at the replication fork. CysA is an important determinant for proliferating cell nuclear antigen binding [Netz 2012]; physiological function (in translesion synthesis (TLS), specialized DNA polymerases, such as polymerase (pol) eta, are recruited to stalled replication forks. The polymerase form a multi-protein complex with PCNA, Rad6-Rad18, and other specialized polymerases. Pol eta interacts with PCNA and Rev1 via a PCNA-interacting protein (PIP) motif in its C-terminal unstructured region. PIP1 likely plays a critical role in the recruiting pol eta to the multi-protein complex. PIP2 likely plays a critical role in maintaining the architecture and the dynamics of this multi-protein complex needed to maximize the efficiency and accuracy of translesion synthesis) [Ripley 2020]
Localisation in Saccharomyces cerevisiae: mitochondrion [Sen 1994, Wintersberger E. 1977, Netz 2012]; cytoplasm (polymerase alpha and gamma) [Wintersberger E. 1977]; mitochondrion (in yeast mitochondria two different DNA polymerases exist, pol gamma and pol NI, i.e. DNA polymerase alpha catalytic subunit A and its associated DNA polymerase subunit alphabeta, POL12) [Lasserre 2013]; mitoplast (DNA pol NI) [Lasserre 2013]; soluble (DNA pol NI) [Lasserre 2013]
Variants in Saccharomyces cerevisiae: Y708A (mutation of pol delta, exhibits slow growth, sensitivity to hydroxyurea and strong mutator phenotype for frameshifts and base substitutions) [Pavlov 2001]; Y831A (mutation of pol epsilon, slight sensitivity to hydroxyurea, semidominant mutator phenotype for frameshifts and base substitutions) [Pavlov 2001]; Y869A (mutation of pol alpha, strain is viable, exhibits slow growth, sensitivity to hydroxyurea and spontaneous mutator phenotype for frameshifts and base substitutions) [Pavlov 2001]; M644F (mutant enzyme has reduced fidelity resulting from strongly increased misinsertion rates) [Pursell 2007]; M644L (mutant enzyme synthesizes DNA with high fidelity) [Pursell 2007]; M644W (mutant enzyme synthesizes DNA with high fidelity) [Pursell 2007]
Subunits in Saccharomyces cerevisiae: dimer [Wang 1991, Bambara 1991]; monomer (1 * 40000, DNA polymerase beta) [Wang 1991]; subunit structure of DNA polymerase alpha [Lehman 1989]; x * 125000 + x * 55000, polymerase delta [Bambara 1991]; x * 180000 + x * 86000 + x * 58000 + x * 48000, polymerase alpha [Bambara 1991]; dimer (1 * 155000-175000 + 1 * 80000-90000, SDS-PAGE, polymerase alpha) [Wintersberger E. 1977]; dimer (2 * 60000, SDS-PAGE, mitochondrial enzyme) [Wintersberger E. 1977]; trimer (Poldelta composed of the three subunits Pol3, Pol31, and Pol32, X-ray crystallography) [Jain 2009]; the catalytic subunits Pol1, Pol2 and Pol3 are phylogenetically related, and belong to the class B DNA polymerases [Netz 2012]; tetramer (isozymes pol alpha and epsilon contain subunits Pol1, Pol12, Pri1, and Pri2, Pol2, Dpb2, Dpb3 and Dpb4, respectively) [Netz 2012]; trimer (isozyme pol delta contains subunits Pol3, Pol31 and Pol32) [Netz 2012]
Molecular weight in Saccharomyces cerevisiae: 40000 Da (1 * 40000, DNA polymerase beta) [Wang 1991]; 132000-200000 Da (DNA polymerase epsilon) [Wang 1991]; 170000 Da [Wang 1991, Bambara 1991]; 48000 Da (x * 180000 + x * 86000 + x * 58000 + x * 48000, polymerase alpha) [Bambara 1991]; 55000 Da (x * 125000 + x * 55000, polymerase delta) [Bambara 1991]; 58000 Da (x * 180000 + x * 86000 + x * 58000 + x * 48000, polymerase alpha) [Bambara 1991]; 86000 Da (x * 180000 + x * 86000 + x * 58000 + x * 48000, polymerase alpha) [Bambara 1991]; 125000 Da (x * 125000 + x * 55000, polymerase delta) [Bambara 1991]; 180000 Da (x * 180000 + x * 86000 + x * 58000 + x * 48000, polymerase alpha) [Bambara 1991]; 124000 Da (polymerase delta, calculated from nucleotide sequence) [Brown 1993]; 60000 Da (2 * 60000, SDS-PAGE, mitochondrial enzyme) [Wintersberger E. 1977]; 120000 Da (mitochondrial enzyme) [Wintersberger E. 1977]; 170000 Da (active polymerase alpha) [Wintersberger E. 1977]; 150000 Da (polymerase I and II) [Scovassi 1980]; 47000 Da (SDS-PAGE) [Zhu 1997]
pH optimum in Saccharomyces cerevisiae: 7.5 (assay at) [Lasserre 2013]
Temperature optimum in Saccharomyces cerevisiae: 37 °C (assay at) [Lasserre 2013]
Cloning in Saccharomyces cerevisiae: overview: genetic structure and predicted functional domains [Wang 1991]; polymerase delta, overproduced in Escherichia coli [Brown 1993]; gene POL1 encoding mitochondrial DNA pol NI or DNA polymerase alpha catalytic subunit A/DNA polymerase subunit alphabeta, POL12, DNA and amino acid sequence determination and analysis, expression as GFP-tagged enzyme in yeast strain BY4741 [Lasserre 2013]; recombinant expression of POL3 containing a cleavable N-terminal GST-tag, and of POL31 and POL32 from the galactose-inducible GAL1-10 promoter in protease-deficient strain BJ2168, expression of c-Myc-tagged catalytic subunits Pol1, Pol2, and Pol3 in Escherichia coli strain BL21. Expression of the C-terminal domain of Pol3 (amino acids 982-1097) with a N-terminal HA epitope tag or C-terminally Strep-tagged CTD domains of Pol1, Pol2, Pol3 in Escherichia coli strain HMS174 (DE3) pLysS [Netz 2012]; catalytic core of DNA polymerase eta (residues 1-513) [Xue 2016]
Purification in Saccharomyces cerevisiae: mitochondrial enzyme [Sen 1994]; homogeneity [Zhu 1997]; ammonium sulfate precipitation, glutathione-Sepharose column chromatography, Mono-Q column chromatography, and Superose 6 gel filtration [Sabouri 2009]; native DNA pol NI or DNA polymerase alpha catalytic subunit A/DNA polymerase subunit alphabeta, POL12, 1700fold from mitochondria by cation and anion exchange chromatography, heparin affinity chromatography, and gel filtration [Lasserre 2013]; GST-tagged POL3, POL31, and POL32 by glutathione affinity chromatography [Netz 2012]; catalytic core of DNA polymerase eta (residues 1-513) [Xue 2016]
Renaturation in Saccharomyces cerevisiae: renatured by dialysis against decreasing concentrations of urea, optimal protein concentration for refolding: 0.005 mg/ml [Brown 1993]
Names used in Saccharomyces cerevisiae: DNA polymerase IV [Bebenek 2005]; Pol IV [Bebenek 2005]; DNA polymerase epsilon [Tsubota 2006, Pursell 2007, Dhillon 2009, Sabouri 2009]; POl epsilon [Tsubota 2006, Sabouri 2009, Netz 2012]; DNA polymerase 2 [Sabouri 2009]; Pol2 [Sabouri 2009]; DNA polymerase delta [Jain 2009]; Pol3 (subunit of DNA polymerase delta) [Jain 2009]; Pol31 (subunit of DNA polymerase delta) [Jain 2009]; Poldelta [Jain 2009]; DNA pol NI [Lasserre 2013]; mtDNA polymerase NI [Lasserre 2013]; pol NI [Lasserre 2013]; POL1 [Lasserre 2013]; polymerase alpha catalytic subunit A [Lasserre 2013]; pol alpha [Netz 2012]; pol delta [Netz 2012]; DNA Pol eta [Xue 2016]; RAD30 [Xue 2016, Ripley 2020]; DNA polymerase eta [Ripley 2020]

References:
[Wang 1991] Wang, T.S.F. Eukaryotic DNA polymerases (1991), Annu. Rev. Biochem., 60, 513-552.
[Kornberg 1974a] Kornberg, T.; Kornberg, A. Bacterial DNA polymerases (1974), The Enzymes,3rd Ed. (Boyer,P. D. ,ed. ), 10, 119-144.
[Lehman 1981a] Lehman, R. DNA polymerase I of Escherichia coli (1981), The Enzymes,3rd Ed. (Boyer,P. D. ,ed. ), 14, 15-37.
[McHenry 1981] McHenry, C.; Kornberg, A. DNA polymerase III holoenzyme (1981), The Enzymes,3rd Ed. (Boyer,P. D. ,ed. ), 14, 39-65.
[Setlow 1974] Setlow, P. DNA polymerase I from Escherichia coli (1974), Methods Enzymol., 29, 3-12.
[Moses 1974] Moses, R.E. The isolation and properties of DNA polymerase II from Escherichia coli (1974), Methods Enzymol., 29, 13-22.
[Kornberg 1974b] Kornberg, T.; Gefter, M.L. Deoxyribonucleic acid polymerase II (Escherichia coli K12) (1974), Methods Enzymol., 29, 22-26.
[Lehman 1958] Lehman, I.R.; Bessman, M.J.; Simms, E.S.; Kornberg, A. Enzymatic synthesis of deoxyribonucleic acid. I. Preparation of substrates and partial purification of an enzyme from Escherichia coli (1958), J. Biol. Chem., 233, 163-170.
[Lehman 1989] Lehman, I.R.; Karguni, L.S. DNA polymerase alpha (1989), J. Biol. Chem., 264, 4265-4268.
[Bambara 1991] Bambara, R.A.; Jessee, C.B. Properties of DNA polymerases delta and epsilon, and their roles in eukaryotic DNA replication (1991), Biochim. Biophys. Acta, 1088, 11-24.
[Hübscher 1984] Hübscher, U. DNA polymerase holoenzymes (1984), Trends Biochem. Sci., 9, 390-393.
[Beese 1993] Beese, L.S.; Friedman, J.M.; Steitz, T.A. Crystal structures of the Klenow fragment of DNA polymerase I complexed with deoxynucleoside triphosphate and pyrophosphate (1993), Biochemistry, 32, 14095-14101.
[Brown 1993] Brown, W.C.; Duncan, J.A.; Campbell, J.L. Purification and characterization of the Saccharomyces cerevisiae DNA polymerase delta overproduced in Escherichia coli (1993), J. Biol. Chem., 268, 982-990.
[Sen 1994] Sen, S.; Mukhopadhyay, S.; Wetzel, J.; Biswas, T.K. Characterization of the mitochondrial DNA polymerase from Saccharomyces cerevisiae (1994), Acta Biochim. Pol., 41, 79-86.
[Wintersberger E. 1977] Wintersberger E. DNA-dependent DNA pllymerases from eukaryotes (1977), Trends Biochem. Sci., 1977, 58-60.
[Scovassi 1980] Scovassi, A.I.; Plevani, P.; Bertazzoni, U. Eukaryotic DNA polymerases (1980), Trends Biochem. Sci., 1980, 335-337.
[Pavlov 2001] Pavlov, Y.I.; Shcherbakova, P.V.; Kunkel, T.A. In vivo consequences of putative active site mutations in yeast DNA polymerases alpha, epsilon, delta, and zeta (2001), Genetics, 159, 47-64.
[Zhu 1997] Zhu, F.X.; Biswas, E.; Biswas, S.B. Purification and characterization of the DNA polymerase alpha associated exonuclease: The RTH1 gene product (1997), Biochemistry, 36, 5947-5954.
[Tuske 2000] Tuske, S.; Singh, K.; Kaushik, N.; Modak, M.J. The J-helix of Escherichia coli DNA polymerase I (Klenow fragment) regulates polymerase and 3'-5'-exonuclease functions (2000), J. Biol. Chem., 275, 23759-23768.
[Bebenek 2005] Bebenek, K.; Garcia-Diaz, M.; Patishall, S.R.; Kunkel, T.A. Biochemical properties of Saccharomyces cerevisiae DNA polymerase IV (2005), J. Biol. Chem., 280, 20051-20058.
[Fujii 2004] Fujii, S.; Gasser, V.; Fuchs, R.P. The biochemical requirements of DNA polymerase V-mediated translesion synthesis revisited (2004), J. Mol. Biol., 341, 405-417.
[Sutton 2005] Sutton, M.D.; Duzen, J.M.; Maul, R.W. Mutant forms of the Escherichia coli beta sliding clamp that distinguish between its roles in replication and DNA polymerase V-dependent translesion DNA synthesis (2005), Mol. Microbiol., 55, 1751-1766.
[Doughty 2004] Doughty, M.B.; Aboudehen, K.; Anderson, G.; Li, K.; Moore, B.II; Poolson, T. Side-chain conformational restriction in template-competitive inhibitors of E. coli DNA polymerase I Klenow fragment: synthesis, structural characterization and inhibition activity (2004), Nucleosides Nucleotides Nucleic Acids, 23, 1751-1765.
[Bakhtina 2007] Bakhtina, M.; Roettger, M.P.; Kumar, S.; Tsai, M.D. A unified kinetic mechanism applicable to multiple DNA polymerases (2007), Biochemistry, 46, 5463-5472.
[Lamers 2006] Lamers, M.H.; Georgescu, R.E.; Lee, S.G.; ODonnell, M.; Kuriyan, J. Crystal structure of the catalytic alpha subunit of E. coli replicative DNA polymerase III (2006), Cell, 126, 881-892.
[Tsubota 2006] Tsubota, T.; Tajima, R.; Ode, K.; Kubota, H.; Fukuhara, N.; Kawabata, T.; Maki, S.; Maki, H. Double-stranded DNA binding, an unusual property of DNA polymerase epsilon, promotes epigenetic silencing in Saccharomyces cerevisiae (2006), J. Biol. Chem., 281, 32898-32908.
[Johnson 2006] Johnson, R.E.; Prakash, L.; Prakash, S. Yeast and human translesion DNA synthesis polymerases: expression, purification, and biochemical characterization (2006), Methods Enzymol., 408, 390-407.
[Jarosz 2006] Jarosz, D.F.; Godoy, V.G.; Delaney, J.C.; Essigmann, J.M.; Walker, G.C. A single amino acid governs enhanced activity of DinB DNA polymerases on damaged templates (2006), Nature, 439, 225-228.
[Pursell 2007] Pursell, Z.F.; Isoz, I.; Lundstroem, E.B.; Johansson, E.; Kunkel, T.A. Regulation of B family DNA polymerase fidelity by a conserved active site residue: characterization of M644W, M644L and M644F mutants of yeast DNA polymerase epsilon (2007), Nucleic Acids Res., 35, 3076-3086.
[Naganuma 2008] Naganuma, M.; Nishida, M.; Kuramochi, K.; Sugawara, F.; Yoshida, H.; Mizushina, Y. 1-deoxyrubralactone, a novel specific inhibitor of families X and Y of eukaryotic DNA polymerases from a fungal strain derived from sea algae (2008), Bioorg. Med. Chem., 16, 2939-2944.
[Cramer 2008] Cramer, J.; Rangam, G.; Marx, A.; Restle, T. Varied active-site constraints in the Klenow fragment of E. coli DNA polymerase I and the lesion-bypass Dbh DNA polymerase (2008), ChemBioChem, 9, 1243-1250.
[Nishida 2008a] Nishida, M.; Hada, T.; Kuramochi, K.; Yoshida, H.; Yonezawa, Y.; Kuriyama, I.; Sugawara, F.; Yoshida, H.; Mizushina, Y. Diallyl sulfides: Selective inhibitors of family X DNA polymerases from garlic (Allium sativum L.) (2008), Food Chem., 108, 551-560.
[Takahashi 2008] Takahashi, S.; Yonezawa, Y.; Kubota, A.; Ogawa, N.; Maeda, K.; Koshino, H.; Nakata, T.; Yoshida, H.; Mizushina, Y. Pyranicin, a non-classical annonaceous acetogenin, is a potent inhibitor of DNA polymerase, topoisomerase and human cancer cell growth (2008), Int. J. Oncol., 32, 451-458.
[Kukreti 2008] Kukreti, P.; Singh, K.; Ketkar, A.; Modak, M.J. Identification of a new motif required for the 3-5 exonuclease activity of Escherichia coli DNA polymerase I (Klenow fragment): the RRRY motif is necessary for the binding of single-stranded DNA substrate and the template strand of the mismatched duplex (2008), J. Biol. Chem., 283, 17979-17990.
[Furukawa 2007] Furukawa, T.; Nishida, M.; Hada, T.; Kuramochi, K.; Sugawara, F.; Kobayashi, S.; Iijima, H.; Shimada, H.; Yoshida, H.; Mizushina, Y. Inhibitory effect of sulfoquinovosyl diacylglycerol on prokaryotic DNA polymerase I activity and cell growth of Escherichia coli (2007), J. Oleo Sci., 56, 43-47.
[Berdis 2009] Berdis, A. Mechanisms of DNA polymerases (2009), Chem. Rev., 109, 2862-2879.
[Dhillon 2009] Dhillon, N.; Raab, J.; Guzzo, J.; Szyjka, S.J.; Gangadharan, S.; Aparicio, O.M.; Andrews, B.; Kamakaka, R.T. DNA polymerase epsilon, acetylases and remodellers cooperate to form a specialized chromatin structure at a tRNA insulator (2009), EMBO J., 28, 2583-2600.
[Di Pasquale 2008] Di Pasquale, F.; Fischer, D.; Grohmann, D.; Restle, T.; Geyer, A.; Marx, A. Opposed steric constraints in human DNA polymerase beta and E. coli DNA polymerase I (2008), J. Am. Chem. Soc., 130, 10748-10757.
[Pohlhaus 2008] Pohlhaus, J.R.; Long, D.T.; OReilly, E.; Kreuzer, K.N. The epsilon subunit of DNA polymerase III is involved in the nalidixic acid-induced SOS response in Escherichia coli (2008), J. Bacteriol., 190, 5239-5247.
[Sabouri 2009] Sabouri, N.; Johansson, E. Translesion synthesis of abasic sites by yeast DNA polymerase epsilon (2009), J. Biol. Chem., 284, 31555-31563.
[Jain 2009] Jain, R.; Hammel, M.; Johnson, R.E.; Prakash, L.; Prakash, S.; Aggarwal, A.K. Structural insights into yeast DNA polymerase delta by small angle X-ray scattering (2009), J. Mol. Biol., 394, 377-382.
[Jiang 2009] Jiang, Q.; Karata, K.; Woodgate, R.; Cox, M.M.; Goodman, M.F. The active form of DNA polymerase V is UmuD(2)C-RecA-ATP (2009), Nature, 460, 359-363.
[Lasserre 2013] Lasserre, J.P.; Plissonneau, J.; Velours, C.; Bonneu, M.; Litvak, S.; Laquel, P.; Castroviejo, M. Biochemical, cellular and molecular identification of DNA polymerase alpha in yeast mitochondria (2013), Biochimie, 95, 759-771.
[Karata 2012] Karata, K.; Vaisman, A.; Goodman, M.F.; Woodgate, R. Simple and efficient purification of Escherichia coli DNA polymerase V: cofactor requirements for optimal activity and processivity in vitro (2012), DNA Repair, 11, 431-440.
[Netz 2012] Netz, D.J.; Stith, C.M.; Stuempfig, M.; Koepf, G.; Vogel, D.; Genau, H.M.; Stodola, J.L.; Lill, R.; Burgers, P.M.; Pierik, A.J. Eukaryotic DNA polymerases require an iron-sulfur cluster for the formation of active complexes (2012), Nat. Chem. Biol., 8, 125-132.
[Lin 2011] Lin, S.Q.; Bi, L.J.; Zhang, X.E. A simplified method for reconstituting active E. coli DNA polymerase III (2011), Protein Cell, 2, 303-307.
[Xue 2016] Xue, Q.; Zhong, M.; Liu, B.; Tang, Y.; Wei, Z.; Guengerich, F.; Zhang, H. Kinetic analysis of bypass of 7,8-dihydro-8-oxo-2'-deoxyguanosine by the catalytic core of yeast DNA polymerase eta (2016), Biochimie, 121, 161-169 .
[Ripley 2020] Ripley, B.M.; Reusch, D.T.; Washington, M.T. Yeast DNA polymerase eta possesses two PIP-like motifs that bind PCNA and Rad6-Rad18 with different specificities (2020), DNA Repair, 95, 102968 .
[Walsh 2017] Walsh, M.T.; Huang, X. Measurement of incorporation kinetics of non-fluorescent native nucleotides by DNA polymerases using fluorescence microscopy (2017), Nucleic Acids Res., 45, e175 .
[Bogutzki 2019] Bogutzki, A.; Naue, N.; Litz, L.; Pich, A.; Curth, U. E. coli primase and DNA polymerase III holoenzyme are able to bind concurrently to a primed template during DNA replication (2019), Sci. Rep., 9, 14460 .